Organism: Mesocricetus auratus (Golden hamster)

Sub-pathway: FAD from FMN
Step 1 of 1: Bifunctional FAD diphosphatase/FAD synthase, gene FLAD1, UniProt A0A1U8CC89, EC 3.6.1.18, 3.6.1.22, 2.7.7.2
  FMN + ATP + H(+) => FAD + diphosphate [RHEA:17237]
  FAD + H2O => FMN + AMP + 2 H(+) [RHEA:13889]
  NADH + H2O => reduced beta-nicotinamide D-ribonucleotide + AMP + 2 H(+) [RHEA:48868]
  Cofactors: Mg(2+), Co(2+), K(+)
  Location: Mitochondrion matrix. Cytoplasm, cytosol. Nucleus
  Evidence for the pathway: by similarity

Pathway: FAD biosynthesis (cofactor biosynthesis) in Mesocricetus auratus (Golden hamster).
